# The Bionic TransMembrane NanoChannel (BTM-NC) Family (TC 1.D.232)

Transporter Classification Database family. Class 1: Channels/Pores; subclass 1.D: Non-Ribosomally Synthesized Channels.

The Bionic TransMembrane NanoChannel (BTM-NC) Family A fast and reversibly responsive bionic transmembrane nanochannel for dynamic single-cell quantification of glutathione has been developed (Liu et al. 2023). Some biological channels can rapidly and continuously modulate ion transport behavior in response to external stimuli, which play essential roles in manipulating physiological and pathological processes in cells. To mimic such biological channels, a bionic nanochannel was developed by synergizing a cationic silicon-substituted rhodamine (SiRh) with a glass nanopipette for transmembrane single-cell quantification. Taking the fast and reversible nucleophilic addition reaction between glutathione (GSH) and SiRh, the bionic nanochannel shows a fast and reversible response to GSH, with its inner-surface charges changing between positive and negative charges, leading to a distinct and reversible switch in ionic current rectification (ICR). With the bionic nanochannel, spatiotemporal-resolved operations can be performed to quantify endogenous GSH in a single cell, allowing for monitoring of intracellular GSH fluctuations in tumor cells upon photodynamic therapy and ferroptosis. The results demonstrate that it is a feasible tool for in situ quantification of the endogenous GSH in single cells, which may be adapted to addressing other endogenous biomolecules in single cells by usage of other stimuli-responsive probes (Liu et al. 2023).